Organism: Proteus mirabilis HI4320
Source: RegPrecise 3
Regulator type: RNA regulatory element
Size: 4 genes in 1 operons
Method: comparative genomics reconstruction; positions are relative to the first gene's start codon

Regulated operons:
- leuA-leuB-leuC-leuD. Element: GTAAGGATGTTTCAT... at -189 (score 65.3). Genes: leuA (PMI2084): 2-isopropylmalate synthase (EC 2.3.3.13); leuB (PMI2085): 3-isopropylmalate dehydrogenase (EC 1.1.1.85); leuC (PMI2086): 3-isopropylmalate dehydratase large subunit (EC 4.2.1.33); leuD (PMI2087): 3-isopropylmalate dehydratase small subunit (EC 4.2.1.33).

Regulon: Leu_leader regulon
Biological process: Branched-chain amino acid biosynthesis
Regulator family: RF00512
Regulog: Leu_leader - Enterobacteriales
